# lexA DNA-binding transcriptional repressor (LexA repressor, lexA, UniProt P0A7C2)

Organism: Escherichia coli K-12
EC: 3.4.21.88
Copies in the complex: 2

## Reactions it takes part in
lexA DNA-binding transcriptional repressor => lexA DNA-binding transcriptional repressor

## Regulation
lexA DNA-binding transcriptional repressor inhibits (-) Promoter

## Function
Represses a number of genes involved in the response to DNA damage (SOS response), including recA and lexA. Binds to the 16 bp palindromic sequence 5'-CTGTATATATATACAG-3'. In the presence of single-stranded DNA, RecA interacts with LexA causing an autocatalytic cleavage which disrupts the DNA-binding part of LexA, leading to derepression of the SOS regulon and eventually DNA repair. Implicated in hydroxy radical-mediated cell death induced by hydroxyurea treatment (PubMed:20005847).The SOS response controls an apoptotic-like death (ALD) induced (in the absence of the mazE-mazF toxin-antitoxin module) in response to DNA damaging agents that is mediated by RecA and LexA